SNORD3D (Homo sapiens): relations recorded in Comparative Toxicogenomics Database

SNORD3D is affected by 2,3,7,8-tetrachlorodibenzodioxine [PMID 29704546]; CH-223191 [PMID 29704546]; doxorubicin [PMID 29803840]; temozolomide [PMID 31758290]; thapsigargin [PMID 29453283]; tunicamycin [PMID 29453283].